MNXR179431: RXN-2583

Reaction: NADP(+) + chlorogenate = trans-5-O-(4-coumaroyl)-D-quinate + O2 + NADPH
Not balanced or not checked.
Compounds:
- NADP(+) (MNXM5; chebi:58349), C21H25N7O17P3, charge -3, SMILES NC(=O)C1=CC=C[N+]([C@@H]2O[C@H](COP(=O)([O-])OP(=O)([O-])OC[C@H]3O[C@@H](N4C=NC5=C4N=CN=C5N)[C@H](OP(=O)([O-])[O-])[C@@H]3O)[C@@H](O)[C@H]2O)=C1
- chlorogenate (MNXM727308; chebi:57644), C16H17O9, charge -1, SMILES O=C(/C=C/C1=CC(O)=C(O)C=C1)O[C@@H]1C[C@](O)(C(=O)[O-])C[C@@H](O)[C@H]1O
- trans-5-O-(4-coumaroyl)-D-quinate (MNXM733481; chebi:57575), C16H17O8, charge -1, SMILES O=C(/C=C/C1=CC=C(O)C=C1)O[C@@H]1C[C@](O)(C(=O)[O-])C[C@@H](O)[C@H]1O
- O2 (MNXM735438; chebi:15379), O2, charge 0, SMILES O=O
- NADPH (MNXM738702; chebi:57783), C21H26N7O17P3, charge -4, SMILES NC(=O)C1=CN([C@@H]2O[C@H](COP(=O)([O-])OP(=O)([O-])OC[C@H]3O[C@@H](N4C=NC5=C4N=CN=C5N)[C@H](OP(=O)([O-])[O-])[C@@H]3O)[C@@H](O)[C@H]2O)C=CC1

The same reaction in each source database:
- ModelSEED rxn30809 (RXN-2583; reac_707): NADPH + O2 + p-Coumaroyl quinic acid = NADP + Chlorogenate
